L-methionine biosynthesis via salvage pathway in Blastomyces gilchristii (strain SLH14081) (Blastomyces dermatitidis)

Class: Amino-acid biosynthesis

Sub-pathway: L-methionine from S-methyl-5-thio-alpha-D-ribose 1-phosphate
Step 1 of 6: Methylthioribose-1-phosphate isomerase, gene MRI1, UniProt C5JGS0, EC 5.3.1.23
  5-(methylsulfanyl)-alpha-D-ribose 1-phosphate = 5-(methylsulfanyl)-D-ribulose 1-phosphate [RHEA:19989]
  Location: Cytoplasm. Nucleus
  Function: Catalyzes the interconversion of methylthioribose-1-phosphate (MTR-1-P) into methylthioribulose-1-phosphate (MTRu-1-P).
  Evidence for the pathway: by sequence model
Step 2 of 6: Methylthioribulose-1-phosphate dehydratase, gene MDE1, UniProt C5JIC2, EC 4.2.1.109
  5-(methylsulfanyl)-D-ribulose 1-phosphate = 5-methylsulfanyl-2,3-dioxopentyl phosphate + H2O [RHEA:15549]
  Cofactors: Zn(2+)
  Location: Cytoplasm
  Function: Catalyzes the dehydration of methylthioribulose-1-phosphate (MTRu-1-P) into 2,3-diketo-5-methylthiopentyl-1-phosphate (DK-MTP-1-P).
  Evidence for the pathway: by sequence model
